Reactions recorded in ECMDB (Escherichia coli K-12 MG1655)

PE(14:0/14:0) + PG(16:0/19:0cycw8c) => Ethanolamine + CL(19:0cycv8c/16:0/14:0/14:0) (PW_R004978)
PE(19:0cycw8c/17:0cycw7c) + PG(16:1(9Z)/16:1(9Z)) => Ethanolamine + CL(19:0cycv8c/16:1(9Z)/16:1(9Z)/17:0cycw7c) (PW_R004979)
PE(19:0cycv8c/14:0(3-OH)) + PG(16:1(9Z)/16:1(9Z)) => Ethanolamine + CL(19:0cycv8c/16:1(9Z)/16:1(9Z)/14:0) (PW_R004980)
PE(19:0cycv8c/19:iso) + PG(16:1(9Z)/18:1(9Z)) => Ethanolamine + CL(19:0cycv8c/16:1(9Z)/18:1(9Z)/19:0cycv8c) (PW_R004981)
PG(19:iso/16:1(9Z)) + PE(19:0cycw8c/17:0cycw7c) => Ethanolamine + CL(19:0cycv8c/16:1(9Z)/19:0cycv8c/17:0cycw7c) (PW_R004982)
Adenosine triphosphate + Deoxyadenosine monophosphate <=> ADP + dADP (R01547; PMID 21988831)
PG(19:iso/16:1(9Z)) + PE(19:0cycv8c/14:0(3-OH)) => Ethanolamine + CL(19:0cycv8c/16:1(9Z)/19:0cycv8c/14:0) (PW_R004983)
PG(19:0cycv8c/16:1(9Z)) + PE(17:0cycw7c/19:0cycv8c) => Ethanolamine + CL(19:0cycv8c/16:1(9Z)/17:0cycw7c/19:0cycv8c) (PW_R004984)
PE(17:0cycw7c/17:0cycw7c) + PG(19:iso/16:1(9Z)) => Ethanolamine + CL(19:0cycv8c/16:1(9Z)/17:0cycw7c/17:0cycw7c) (PW_R004985)
PE(14:0(3-OH)/19:0cycv8c) + PG(16:1(9Z)/14:0) => Ethanolamine + CL(19:0cycv8c/16:1(9Z)/14:0/19:0cycv8c) (PW_R004986)
PG(16:1(9Z)/14:0) + PE(14:0/14:0) => Ethanolamine + CL(19:0cycv8c/16:1(9Z)/14:0/14:0) (PW_R004987)
PG(18:1(9Z)/18:1(9Z)) + PE(14:0/17:0cycw7c) => Ethanolamine + CL(17:0cycw7c/18:1(9Z)/18:1(9Z)/14:0) (PW_R004988)
PG(18:1(9Z)/18:1(9Z)) + PE(19:0cycv8c/19:iso) => Ethanolamine + CL(19:0cycv8c/18:1(9Z)/18:1(9Z)/17:0cycw7c) (PW_R004989)
PE(14:0/18:1(9Z)) + PG(18:1(9Z)/18:1(9Z)) => CL(18:1(9Z)/18:1(9Z)/14:0/18:1(9Z)) + Ethanolamine (PW_R004990)
PE(19:0cycv8c/14:0(3-OH)) + PG(18:1(9Z)/18:1(9Z)) => Ethanolamine + CL(19:0cycv8c/18:1(9Z)/18:1(9Z)/14:0) (PW_R004991)
PE(14:0/19:iso) + PG(18:1(9Z)/18:1(9Z)) => CL(18:1(9Z)/18:1(9Z)/14:0/19:0cycv8c) + Ethanolamine (PW_R004992)
Iron + Protoporphyrin IX => 2 Hydrogen ion + Heme (PMID 22102590, 21988831)
PG(18:1(9Z)/14:0(3-OH)) + PE(19:0cycv8c/19:iso) => Ethanolamine + CL(19:0cycv8c/18:1(9Z)/19:0cycv8c/14:0) (PW_R004993)
PE(17:0cycw7c/17:0cycw7c) + PG(19:0cycv8c/18:1(9Z)) => Ethanolamine + CL(19:0cycv8c/18:1(9Z)/17:0cycw7c/17:0cycw7c) (PW_R004994)
PG(18:1(9Z)/18:1(9Z)) + PE(14:0/17:0cycw7c) => Ethanolamine + CL(18:1(9Z)/18:1(9Z)/14:0/17:0cycw7c) (PW_R004995)
PE(19:0cycv8c/19:iso) + PG(18:1(9Z)/14:0(3-OH)) => Ethanolamine + CL(19:0cycv8c/18:1(9Z)/14:0/19:0cycv8c) (PW_R004996)
PG(19:iso/18:1(9Z)) + PE(14:0/14:0) => Ethanolamine + CL(19:0cycv8c/18:1(9Z)/14:0/14:0) (PW_R004997)
PE(14:0/14:0) + PG(18:1(9Z)/18:1(9Z)) => CL(18:1(9Z)/18:1(9Z)/14:0/14:0) + Ethanolamine (PW_R004998)
PG(19:0cycv8c/19:iso) + PE(19:0cycv8c/14:0(3-OH)) => Ethanolamine + CL(19:0cycv8c/19:0cycv8c/19:0cycv8c/14:0) (PW_R004999)
PG(18:1(9Z)/18:1(9Z)) + PE(14:0/14:0) => CL(18:1(9Z)/14:0/18:1(9Z)/14:0) + Ethanolamine (PW_R005000)
PG(19:iso/17:0cycw7c) + PE(19:0cycw8c/17:0cycw7c) => Ethanolamine + CL(19:0cycv8c/17:0cycw7c/19:0cycv8c/17:0cycw7c) (PW_R005001)
PG(19:0cycv8c/14:0(3-OH)) + PE(19:0cycw8c/17:0cycw7c) => Ethanolamine + CL(19:0cycv8c/17:0cycw7c/19:0cycv8c/14:0) (PW_R005002)
Adenosine triphosphate + Guanosine => ADP + Guanosine monophosphate + Hydrogen ion (R01228; PMID 21988831)
PE(19:0cycv8c/19:iso) + PG(18:1(9Z)/14:0(3-OH)) => CL(18:1(9Z)/14:0/19:0cycv8c/19:0cycv8c) + Ethanolamine (PW_R005003)
PG(19:0cycv8c/14:0(3-OH)) + PE(19:0cycv8c/14:0(3-OH)) => Ethanolamine + CL(19:0cycv8c/14:0/19:0cycv8c/14:0) (PW_R005004)
PG(19:0cycv8c/14:0(3-OH)) + PE(17:0cycw7c/17:0cycw7c) => Ethanolamine + CL(19:0cycv8c/14:0/17:0cycw7c/17:0cycw7c) (PW_R005005)
PG(14:0/14:0) + PE(18:1(9Z)/19:iso) => Ethanolamine + CL(18:1(9Z)/14:0/19:0cycv8c/14:0) (PW_R005006)
PG(19:0cycv8c/14:0(3-OH)) + PE(17:0cycw7c/14:0(3-OH)) => Ethanolamine + CL(19:0cycv8c/14:0/17:0cycw7c/14:0) (PW_R005007)
PE(17:0cycw7c/17:0cycw7c) + PG(14:0/18:1(11Z)) => CL(18:1(9Z)/14:0/17:0cycw7c/17:0cycw7c) + Ethanolamine (PW_R005008)
PG(19:0cycv8c/14:0(3-OH)) + PE(19:0cycv8c/14:0(3-OH)) => Ethanolamine + CL(19:0cycv8c/14:0/14:0/19:0cycv8c) (PW_R005009)
PE(14:0/17:0cycw7c) + PG(19:0cycv8c/14:0(3-OH)) => Ethanolamine + CL(19:0cycv8c/14:0/14:0/17:0cycw7c) (PW_R005010)
PG(16:1(9Z)/16:1(9Z)) + PE(17:0cycw7c/14:0(3-OH)) => Ethanolamine + CL(17:0cycw7c/16:1(9Z)/16:1(9Z)/14:0) (PW_R005011)
PG(16:1(9Z)/18:1(9Z)) + PE(17:0cycw7c/17:0cycw7c) => Ethanolamine + CL(17:0cycw7c/16:1(9Z)/18:1(9Z)/17:0cycw7c) (PW_R005012)
(R)-3-hydroxy-cis-dodec-5-enoyl-[acyl-carrier protein] => Water + trans-3-cis-5-dodecenoyl-[acyl-carrier protein] (PMID 21988831)
Adenosine triphosphate + Inosine <=> ADP + Hydrogen ion + Inosinic acid (R01131; PMID 22102590, 21988831)
PE(17:0cycw7c/17:0cycw7c) + PG(16:1(9Z)/19:iso) => Ethanolamine + CL(17:0cycw7c/16:1(9Z)/19:0cycv8c/17:0cycw7c) (PW_R005013)
PG(17:0/16:1(9Z)) + PE(17:0cycw7c/17:0cycw7c) => Ethanolamine + CL(17:0cycw7c/16:1(9Z)/17:0cycw7c/17:0cycw7c) (PW_R005014)
PG(16:1(9Z)/14:0) + PE(17:0cycw7c/17:0cycw7c) => Ethanolamine + CL(17:0cycw7c/16:1(9Z)/17:0cycw7c/14:0) (PW_R005015)
PE(17:0cycw7c/17:0cycw7c) + PG(16:1(9Z)/14:0) => Ethanolamine + CL(17:0cycw7c/16:1(9Z)/14:0/17:0cycw7c) (PW_R005016)
PG(18:1(9Z)/14:0) + PE(17:0cycw7c/18:1(9Z)) => Ethanolamine + CL(17:0cycw7c/18:1(9Z)/18:1(9Z)/14:0) (PW_R005017)
PE(17:0cycw7c/17:0cycw7c) + PG(18:1(9Z)/19:iso) => Ethanolamine + CL(17:0cycw7c/18:1(9Z)/19:0cycv8c/17:0cycw7c) (PW_R005018)
PE(17:0cycw7c/17:0cycw7c) + PG(17:0/18:1(11Z)) => Ethanolamine + CL(17:0cycw7c/18:1(9Z)/17:0cycw7c/17:0cycw7c) (PW_R005019)
PG(18:1(9Z)/14:0(3-OH)) + PE(17:0cycw7c/17:0cycw7c) => Ethanolamine + CL(17:0cycw7c/18:1(9Z)/17:0cycw7c/14:0) (PW_R005020)
PE(17:0cycw7c/17:0cycw7c) + PG(18:1(9Z)/14:0(3-OH)) => Ethanolamine + CL(17:0cycw7c/18:1(9Z)/14:0/17:0cycw7c) (PW_R005021)
PE(17:0cycw7c/14:0(3-OH)) + PG(18:1(9Z)/14:0(3-OH)) => Ethanolamine + CL(17:0cycw7c/18:1(9Z)/14:0/14:0) (PW_R005022)
Water + Uridine diphosphate-N-acetylglucosamine => N-Acetyl-glucosamine 1-phosphate + 2 Hydrogen ion + Uridine 5'-monophosphate (PMID 21988831)
PG(19:0cycv8c/14:0) + PE(17:0cycw7c/19:0cycv8c) => Ethanolamine + CL(17:0cycw7c/19:0cycv8c/19:0cycv8c/14:0) (PW_R005023)
PE(17:0cycw7c/17:0cycw7c) + PG(17:0cycw7c/14:0(3-OH)) => Ethanolamine + CL(17:0cycw7c/17:0cycw7c/14:0/17:0cycw7c) (PW_R005024)
PG(18:1(9Z)/18:1(9Z)) + PE(15:0/15:0) => Ethanolamine + CL(18:1(9Z)/15:0cyclo/18:1(9Z)/15:0cyclo) (PW_R005025)
PE(15:0/16:0) + PG(18:1(9Z)/18:1(9Z)) => Ethanolamine + CL(18:1(9Z)/15:0cyclo/18:1(9Z)/16:0) (PW_R005026)
PG(18:1(9Z)/18:1(9Z)) + PE(16:1(9Z)/15:0) => Ethanolamine + CL(18:1(9Z)/15:0cyclo/18:1(9Z)/16:1(9Z)) (PW_R005027)
PG(18:1(9Z)/16:0) + PE(14:0/16:0) => Ethanolamine + CL(18:1(9Z)/16:0/14:0/16:0) (PW_R005028)
PE(19:iso/15:0cyclo) + PG(18:1(9Z)/18:1(9Z)) => Ethanolamine + CL(18:1(9Z)/18:1(9Z)/19:0cycv8c/15:0cyclo) (PW_R005029)
PG(18:1(9Z)/18:1(9Z)) + PE(19:iso/16:0) => Ethanolamine + CL(18:1(9Z)/18:1(9Z)/19:0cycv8c/16:0) (PW_R005031)
PE(19:iso/16:1(9Z)) + PG(18:1(9Z)/18:1(9Z)) => Ethanolamine + CL(18:1(9Z)/18:1(9Z)/19:0cycv8c/16:1(9Z)) (PW_R005033)